Pathway figure: Brevilin A Isolated from Centipeda minima Induces Apoptosis in Human Gastric Cancer Cells via an Extrinsic Apoptotic Signaling Pathway
Paper: Brevilin A Isolated from Centipeda minima Induces Apoptosis in Human Gastric Cancer Cells via an Extrinsic Apoptotic Signaling Pathway. Dahae Lee, et al. Plants (Basel). 2022 Jul;11(13):1658. PMC9268799, F2
Automatic matches of the figure's words to Homo sapiens gene names (unchecked): EPHX2, CTSS, PRKCA, PTK2, PDGFRB, LCK, TERT, PPP2CA, SRC, PTPN1, CDK6, CDK5, MAP2K1, MAPK8, MAPK10, CCNA2, CDK4, CDK1, CDK2, CCND1, BCL2L1, AR

Caption: Protein–protein interaction (PPI) networks: (A) A PPI network of potential targets; (B) A PPI network of the key targets. The size and the red hue of a node denote its significance within the network.
